L-proline(out) + H(+)(out) = L-proline(in) + H(+)(in)
Rhea reaction RHEA:28963

Left side:
- L-proline [L-proline zwitterion] (outside): CHEBI:60039; formula C5H9NO2, charge 0; SMILES O=C([O-])[C@@H]1CCC[NH2+]1
- H(+) [hydron] (outside): CHEBI:15378; formula H, charge 1; SMILES [H+]
Right side:
- L-proline [L-proline zwitterion] (inside): CHEBI:60039; formula C5H9NO2, charge 0; SMILES O=C([O-])[C@@H]1CCC[NH2+]1
- H(+) [hydron] (inside): CHEBI:15378; formula H, charge 1; SMILES [H+]
Reaction SMILES (left to right): O=C([O-])[C@@H]1CCC[NH2+]1.[H+]>>O=C([O-])[C@@H]1CCC[NH2+]1.[H+]
Status: approved, transport across a membrane, chemically balanced.
Cross-references: Reactome R-HSA-375405.3; Reactome R-HSA-375417.3; EcoCyc TRANS-RXN-29; MetaCyc TRANS-RXN-29

Enzymes curated in Swiss-Prot (14 proteins, 4 organisms):
- Arabidopsis thaliana (Mouse-ear cress): PROT1, Proline transporter 1 (P92961; physiological direction left-to-right; by similarity); PROT2, Proline transporter 2 (P92962; physiological direction left-to-right; experimental; PMID:10359089); AAP2, Amino acid permease 2 (Q38967; physiological direction left-to-right; experimental; PMID:7608199, PMID:8281191); AAP3, Amino acid permease 3 (Q39134; physiological direction left-to-right; experimental; PMID:7608199); AAP1, Amino acid permease 1 (Q42400; physiological direction left-to-right; experimental; PMID:7608199, PMID:8281191, PMID:8567681); AAP5, Amino acid permease 5 (Q8GUM3; physiological direction left-to-right; experimental; PMID:7608199); LHT1, Lysine histidine transporter 1 (Q9FKS8; physiological direction left-to-right; experimental; PMID:16816136); AAP4, Amino acid permease 4 (Q9FN04; physiological direction left-to-right; experimental; PMID:7608199)
- Homo sapiens (Human): SLC36A2, Proton-coupled amino acid transporter 2 (Q495M3; experimental; PMID:12809675); SLC36A1, Proton-coupled amino acid transporter 1 (Q7Z2H8; experimental; PMID:12527723, PMID:12809675, PMID:19549785)
- Mus musculus (Mouse): Slc36a2, Proton-coupled amino acid transporter 2 (Q8BHK3; experimental; PMID:11959859, PMID:12809675, PMID:15291811); Slc36a1, Proton-coupled amino acid transporter 1 (Q8K4D3; experimental; PMID:11959859)
- Rattus norvegicus (Rat): Slc36a2, Proton-coupled amino acid transporter 2 (Q8K415; experimental; PMID:12727219, PMID:15644866); Slc36a1, Proton-coupled amino acid transporter 1 (Q924A5; experimental; PMID:12598615)

Literature: PMID:8567681, PMID:9148914, PMID:11959859, PMID:12148530
